G3BP1: pathway-derived functional interactions
Reactome functional interaction network. Organism: Homo sapiens.

- G3BP1 is acted on by [expression control] IRF3.